Kinetic measurements of one enzymatic reaction
Homo sapiens: aldehyde dehydrogenase (NAD+) (EC 1.2.1.3), ALDH2 (P05091). Source: Kinetics and Specificity of Human Liver Aldehyde Dehydrogenases toward Aliphatic, Aromatic, and Fused Polycyclic Aldehydes (PMID 8605195).
  forward direction; tissue liver; pH 9.5, 25 °C; Km(m-Methylbenzaldehyde) 1.8e-08 ± 2e-09 M, kcat 4.5 ± 0.5 s^-1

Reaction: NAD+ + H2O + m-Methylbenzaldehyde <-> NADH + H+ + m-Methylbenzoate (SABIO-RK)